Reaction: GMP + H(+) = 3',5'-cyclic GMP + H2O
Mass and charge balanced.
Compounds:
- GMP (MNXM1101285; chebi:58115), C10H12N5O8P, charge -2, SMILES NC1=NC2=C(N=CN2[C@@H]2O[C@H](COP(=O)([O-])[O-])[C@@H](O)[C@H]2O)C(=O)N1
- H(+) (MNXM1; mnx:PROTON), H, charge 1, SMILES [H+]
- 3',5'-cyclic GMP (MNXM731192; chebi:57746), C10H11N5O7P, charge -1, SMILES NC1=NC2=C(N=CN2[C@@H]2O[C@@H]3COP(=O)([O-])O[C@H]3[C@H]2O)C(=O)N1
- H2O (WATER; mnx:WATER), H2O, charge 0, SMILES [H]O[H]

The same reaction in each source database:
- BiGG: GMP C10H12N5O8P = 3',5'-Cyclic GMP + H2O H2O
- BiGG: H+ + GMP C10H12N5O8P = H2O H2O + 3',5'-Cyclic GMP
- BiGG: GMP C10H12N5O8P + H+ = 3',5'-Cyclic GMP + H2O H2O
- BiGG: GMP C10H12N5O8P + H+ = H2O H2O + 3',5'-Cyclic GMP
- KEGG: 3',5'-Cyclic GMP + H2O <=> GMP
- MetaCyc: 3',5'-cyclic GMP + H2O => H+ + GMP
- Rhea: 3',5'-cyclic GMP + H2O = GMP + H(+)
- SABIO-RK: H2O + 3',5'-Cyclic GMP = GMP
- ModelSEED: H2O + cGMP = H+ + GMP
- VMH: Water + 3,5-cyclic GMP(1-) => h + GMP
- VMH: 3,5-cyclic GMP(1-) + Water => h + GMP

Names: Guanosine 3',5'-cyclic phosphate 5'-nucleotidohydrolase; Guanosine 3',5'-cyclic phosphate 5'-nucleotidohydrolase, nucleus; 3',5'-cyclic-nucleotide phosphodiesterase; 3',5'-cyclic-nucleotide phosphodiesterase, Golgi; guanosine 3',5'-cyclic phosphate 5'-nucleotidohydrolase; 3',5'-cyclic-GMP 5'-nucleotidohydrolase; 3',5'-cyclic-GMP phosphodiesterase; 3',5'-cyclic-nucleotide phosphodiesterase 2; R01234; cGMP phosphodiesterase; cGMP-PDE; cyclic 3',5'-GMP phosphodiesterase; cyclic GMP phosphodiesterase; cyclic guanosine 3',5'-monophosphate phosphodiesterase; cyclic guanosine 3',5'-phosphate phosphodiesterase; guanosine cyclic 3',5'-phosphate phosphodiesterase; R_GCPNn
EC numbers: 3.1.4.17 (3',5'-cyclic-nucleotide phosphodiesterase); 3.1.4.35 (3',5'-cyclic-GMP phosphodiesterase)
Source identifiers: BiGG GCPN, BiGG GCPNn, BiGG PDE4, BiGG PDE4g, KEGG R01234, MetaCyc 35-CYCLIC-GMP-PHOSPHODIESTERASE-RXN, Rhea 16957, SABIO-RK 293, ModelSEED rxn00920, ModelSEED rxn35440, VMH PDE4, VMH PDE4g, VMH PDE4n
MetaNetX MNXR189614
